C1x-C2x:*-*:C1y+C1y-C1y+C2y; C1y-C2y:*-*:C1x+C5x+O1a-C2x+C5x+O1a
KEGG reaction class RC01516 (atom-type changes at the reaction centre, the different atoms and the matched atoms)

[Substrate-product pairs]
* dTDP-4-oxo-2-deoxy-alpha-D-pentos-2-ene / dTDP-4-oxo-2-deoxy-beta-L-xylose

[Reactions]
* dTDP-4-oxo-2-deoxy-alpha-D-pentos-2-ene + NADPH + H+ <=> dTDP-4-oxo-2-deoxy-beta-L-xylose + NADP+ (R11474)
